tributyltin (part 1 of 2)
Homo sapiens, Comparative Toxicogenomics Database, MeSH C011559

Tributyltin results in increased expression of mRNA:
- ACTN1, CLIC4, CTNNA1, CTNNB1, ITGA4, ITGAL, ITGB2, JAM3, MAPK14, NF1, PARD6B, PIK3CA, PIK3CB, PIK3CG, PRKCB, PTEN, PTPN11, RASSF5, ROCK1, ROCK2, SYK, VAV3 (PMID 26314263)
- CDKN1A, CEBPA, EGR2, FABP4, FASN, LEP, LPL, NR1H3, SREBF1 (PMID 28011154)
- CCL2, ICAM1, MMP13, TGFB1, TNF (PMID 36319700)
- CCR7, CXCR4, NAMPT, PTGS2 (PMID 19371601)
- DDIT4, ZBED8, KLF2, VPREB1 (PMID 24356939)
- ABCA1, ABCG1 (PMID 23824090)
- CGB3, CYP19A1 (PMID 15941851)
- CIDEC, RXRA (PMID 29787037)
- ESR1, HSD3B2 (PMID 23523586)
- IL1B, IL6 (PMID 29951691)
- CYP11B2 (PMID 29549738)
- DDIT3 (PMID 23743301)
- HSD11B2 (PMID 31927052)
- HSD17B1 (PMID 16513093)
- PGR (PMID 38936095)
- PPARG (PMID 26961604)
- SLC2A2 (PMID 35563431)

Tributyltin results in decreased expression of mRNA:
- ANG, AZU1, CDK5R1, CLDN14, CXCL8, F11R, MAPK12, MYL5, NRDC, PLCG1, PLCG2, PLPP1, SPHK1, THY1 (PMID 26314263)
- BIRC2, BIRC3, HSPA5, HSPA8, MAP2K3, MAP4K4, MAPK1, PIK3CA, PRKCA, TNFRSF10D (PMID 27678064)
- ADRB2, DKK1, FOXO1, KLF15, TSC22D3, WNT5A (PMID 28011154)
- CYP11B1, CYP19A1, CYP21A2, HSD3B2, STAR (PMID 29549738)
- HRH1, HTR2A (PMID 29580985)
- MAFA (PMID 35563431)
- SLC2A3 (PMID 19371601)
- VIM (PMID 31634547)

Tributyltin results in decreased expression of protein:
- ANXA5, GAPDH, NME2, VIM (PMID 30806631)
- CCNB1, CDC25C, TP53 (PMID 26961604)
- CASP3, CASP6 (PMID 31401084)
- ATP2A2 (PMID 23743301)
- BCL2 (PMID 25743928)

Tributyltin results in increased phosphorylation of protein:
- ATF2, JUN, MAPK8 (PMID 21626652)
- ATM, H2AX, RELA (PMID 36319700)
- MAPK1, MAPK3 (PMID 11042092)
- EIF2S1 (PMID 23743301)
- PRKD1 (PMID 26228090)

Tributyltin results in increased expression of protein:
- CDKN1A, GATA4, SQSTM1 (PMID 36319700)
- IL1B, IL6 (PMID 35405286)
- CYP19A1 (PMID 23523586)
- HSPA5 (PMID 23743301)
- TP53 (PMID 25743928)

Tributyltin results in increased activity of protein:
- MAPK1, MAPK3 (PMID 18989867)
- CYP19A1 (PMID 16996190)
- GAL (PMID 36319700)
- HSD17B1 (PMID 16513093)
- PPARG (PMID 21622945)
- RXRA (PMID 27131391)

Tributyltin affects the expression of mRNA:
- BAG3, NFKBIA (PMID 27678064)
- CEBPB, PPARG (PMID 38936095)
- IFNG, TNF (PMID 29532501)

Tributyltin results in decreased activity of protein:
- SRD5A1, SRD5A2 (PMID 12231121)
- CYP19A1 (PMID 11522339)
- FECH (PMID 2347080)
- HSD11B2 (PMID 16184081)

Tributyltin results in increased cleavage of protein:
- ATF6 (PMID 23743301)
- CASP3 (PMID 21626652)
- PARP1 (PMID 31401084)

Tributyltin results in increased secretion of protein:
- CGB3 (PMID 15941851)
- IL1B (PMID 39914831)

Tributyltin affects the methylation of gene:
- INSR, PRDM16 (PMID 28011154)

Tributyltin affects the localization of protein:
- ITGB2, NCAM1 (PMID 20883105)

Tributyltin results in increased expression of protein modified form:
- H2AX (PMID 31401084)

Tributyltin affects the secretion of protein:
- IL1B (PMID 25382723)

Tributyltin binds to protein:
- PPARG (PMID 25314719)

Tributyltin affects the expression of protein:
- RPS6 (PMID 36372856)

Tributyltin affects the methylation of 5' UTR:
- SRC (PMID 28011154)

Tributyltin affects the methylation of exon:
- SRC (PMID 28011154)

Tributyltin affects the methylation of promoter:
- SRC (PMID 28011154)

Tributyltin results in increased splicing of mRNA:
- XBP1 (PMID 23743301)

Interactions in context:
- diazepinylbenzoic acid inhibits the reaction [[tributyltin co-treated with [Ascorbic Acid co-treated with beta-glycerophosphoric acid co-treated with Dexamethasone co-treated with INS protein]] results in increased expression of ABCA1 mRNA] (PMID 25932594)
- [tributyltin co-treated with [Ascorbic Acid co-treated with beta-glycerophosphoric acid co-treated with Dexamethasone co-treated with INS protein]] results in increased expression of ABCA1 mRNA (PMID 25932594)
- [tributyltin co-treated with [Ascorbic Acid co-treated with beta-glycerophosphoric acid co-treated with Dexamethasone co-treated with INS protein]] results in increased expression of ABCA1 protein (PMID 25932594)
- UVI 3003 inhibits the reaction [tributyltin results in increased expression of ABCA1 mRNA] (PMID 31006824)
- tributyltin promotes the reaction [[Dexamethasone co-treated with 1-Methyl-3-isobutylxanthine co-treated with INS protein] results in increased expression of ADIPOQ protein] (PMID 34864131)
- tributyltin promotes the reaction [[Dexamethasone co-treated with 1-Methyl-3-isobutylxanthine co-treated with INS protein] results in increased secretion of ADIPOQ protein] (PMID 31016361)
- tributyltin promotes the reaction [[Glucose co-treated with Dexamethasone co-treated with 1-Methyl-3-isobutylxanthine co-treated with INS1 protein] results in increased expression of ADIPOQ protein] (PMID 32407875)
- Tretinoin promotes the reaction [tributyltin results in decreased expression of ANXA5 protein] (PMID 30806631)
- tributyltin inhibits the reaction [[6-fluorotestosterone co-treated with Norgestrel] binds to and results in increased activity of AR protein] (PMID 33049310)
- [tributyltin co-treated with LHB protein] results in increased expression of ASCL1 mRNA (PMID 38630605)
- 2-(2,6-dimethylmorpholin-4-yl)-N-(5-(6-morpholin-4-yl-4-oxo-4H-pyran-2-yl)-9H-thioxanthen-2-yl)acetamide inhibits the reaction [tributyltin results in increased phosphorylation of ATM protein] (PMID 36319700)
- ATP6 gene mutant form results in increased susceptibility to tributyltin (PMID 27129022)
- tributyltin inhibits the reaction [[Ascorbic Acid co-treated with beta-glycerophosphoric acid co-treated with Dexamethasone co-treated with INS protein] results in increased expression of BGLAP mRNA] (PMID 25932594)
- tributyltin inhibits the reaction [C8G protein binds to triphenyltin] (PMID 38614317)
- DFFB protein promotes the reaction [tributyltin results in decreased expression of CASP3 protein] (PMID 31401084)
- DFFB protein promotes the reaction [tributyltin results in decreased expression of CASP6 protein] (PMID 31401084)
- [tributyltin co-treated with LHB protein] results in decreased secretion of CCL5 protein (PMID 38630605)
- [tributyltin co-treated with LHB protein] results in decreased secretion of CCL8 protein (PMID 38630605)
- dimethyl alpha-ketoglutarate inhibits the reaction [tributyltin results in decreased expression of CCNB1 protein] (PMID 26961604)
- IDH3A protein affects the reaction [tributyltin results in decreased expression of CCNB1 protein] (PMID 26961604)
- dimethyl alpha-ketoglutarate inhibits the reaction [tributyltin results in decreased expression of CDC25C protein] (PMID 26961604)
- IDH3A protein affects the reaction [tributyltin results in decreased expression of CDC25C protein] (PMID 26961604)
- 2-(2,6-dimethylmorpholin-4-yl)-N-(5-(6-morpholin-4-yl-4-oxo-4H-pyran-2-yl)-9H-thioxanthen-2-yl)acetamide inhibits the reaction [tributyltin results in increased expression of CDKN1A protein] (PMID 36319700)
- pyrazolanthrone inhibits the reaction [tributyltin results in increased expression of CDKN1A protein] (PMID 36319700)
- 2-(2,6-dimethylmorpholin-4-yl)-N-(5-(6-morpholin-4-yl-4-oxo-4H-pyran-2-yl)-9H-thioxanthen-2-yl)acetamide inhibits the reaction [tributyltin results in increased expression of CDKN2B protein] (PMID 36319700)
- T 0070907 inhibits the reaction [tributyltin results in increased expression of CEBPA mRNA] (PMID 29787037)
- T 0070907 inhibits the reaction [tributyltin results in increased expression of CIDEC mRNA] (PMID 29787037)
- [tributyltin co-treated with LHB protein] results in decreased secretion of CXCL13 protein (PMID 38630605)
- [Tetrachlorodibenzodioxin co-treated with 3,4,5,3',4'-pentachlorobiphenyl co-treated with 2,4,5,2',4',5'-hexachlorobiphenyl co-treated with perfluorooctane sulfonic acid co-treated with hexabromocyclododecane co-treated with 2,2',4,4'-tetrabromodiphenyl ether co-treated with tributyltin co-treated with methylmercuric chloride] results in increased expression of CYP11B1 mRNA (PMID 25765474)
- [Tetrachlorodibenzodioxin co-treated with 3,4,5,3',4'-pentachlorobiphenyl co-treated with 2,4,5,2',4',5'-hexachlorobiphenyl co-treated with perfluorooctane sulfonic acid co-treated with hexabromocyclododecane co-treated with 2,2',4,4'-tetrabromodiphenyl ether co-treated with tributyltin co-treated with methylmercuric chloride] results in increased expression of CYP11B2 mRNA (PMID 25765474)
- Finasteride promotes the reaction [[tributyltin co-treated with Testosterone] results in increased expression of CYP19A1 mRNA] (PMID 23523586)
- [Tetrachlorodibenzodioxin co-treated with 3,4,5,3',4'-pentachlorobiphenyl co-treated with 2,4,5,2',4',5'-hexachlorobiphenyl co-treated with perfluorooctane sulfonic acid co-treated with hexabromocyclododecane co-treated with 2,2',4,4'-tetrabromodiphenyl ether co-treated with tributyltin co-treated with methylmercuric chloride] results in increased expression of CYP19A1 mRNA (PMID 25765474)
- [tributyltin binds to and results in increased activity of RXRA protein] which results in increased expression of CYP19A1 protein (PMID 15941851)
- [tributyltin co-treated with Testosterone] results in increased expression of CYP19A1 mRNA (PMID 23523586)
- tributyltin inhibits the reaction [CYP19A1 protein affects the metabolism of Testosterone] (PMID 11751016)
- tributyltin inhibits the reaction [CYP19A1 protein binds to and results in increased metabolism of Androstenedione] (PMID 11522339)
- tributyltin promotes the reaction [[Finasteride co-treated with Testosterone] results in increased expression of CYP19A1 mRNA] (PMID 23523586)
- [Tetrachlorodibenzodioxin co-treated with 3,4,5,3',4'-pentachlorobiphenyl co-treated with 2,4,5,2',4',5'-hexachlorobiphenyl co-treated with perfluorooctane sulfonic acid co-treated with hexabromocyclododecane co-treated with 2,2',4,4'-tetrabromodiphenyl ether co-treated with tributyltin co-treated with methylmercuric chloride] results in increased expression of CYP1A1 mRNA (PMID 25765474)
- DFFB protein promotes the reaction [tributyltin results in increased cleavage of PARP1 protein] (PMID 31401084)
- DFFB protein promotes the reaction [tributyltin results in increased expression of H2AX protein modified form] (PMID 31401084)
- DFFB protein results in increased susceptibility to tributyltin (PMID 31401084)
- [tributyltin co-treated with LHB protein] results in increased expression of DGAT1 mRNA (PMID 38630605)
- tributyltin inhibits the reaction [[Ascorbic Acid co-treated with beta-glycerophosphoric acid co-treated with Dexamethasone co-treated with INS protein] results in increased expression of DMP1 mRNA] (PMID 25932594)
- Dantrolene inhibits the reaction [tributyltin results in increased phosphorylation of EIF2S1 protein] (PMID 23743301)
- tributyltin affects the expression of and results in increased phosphorylation of EIF4B protein (PMID 36372856)
- tributyltin affects the expression of and results in increased phosphorylation of EIF4E protein (PMID 36372856)
- tributyltin binds to and results in increased activity of ESR1 protein (PMID 23523586)
- tributyltin results in increased expression of and affects the localization of ESR1 protein (PMID 23523586)
- T 0070907 inhibits the reaction [tributyltin results in increased expression of FABP4 mRNA] (PMID 29787037)
- [tributyltin co-treated with LHB protein] results in increased expression of FASN mRNA (PMID 38630605)
- tributyltin promotes the reaction [Tretinoin results in decreased expression of GAPDH protein] (PMID 30806631)
- 2-(2,6-dimethylmorpholin-4-yl)-N-(5-(6-morpholin-4-yl-4-oxo-4H-pyran-2-yl)-9H-thioxanthen-2-yl)acetamide inhibits the reaction [tributyltin results in increased phosphorylation of H2AX protein] (PMID 36319700)
- Cycloheximide promotes the reaction [tributyltin results in increased expression of HSD11B2 mRNA] (PMID 31927052)
- Dactinomycin inhibits the reaction [tributyltin results in increased expression of HSD11B2 mRNA] (PMID 31927052)
- Glycyrrhetinic Acid inhibits the reaction [tributyltin results in increased activity of HSD11B2 protein] (PMID 31927052)
- LG 100754 inhibits the reaction [tributyltin results in increased activity of HSD11B2 protein] (PMID 31927052)
- RXRA protein affects the reaction [tributyltin results in increased expression of and results in increased activity of HSD11B2 protein] (PMID 31927052)
- RXRA protein affects the reaction [tributyltin results in increased expression of HSD11B2 mRNA] (PMID 31927052)
- RXRA protein affects the reaction [tributyltin results in increased expression of HSD11B2 protein] (PMID 31927052)
- tributyltin results in increased expression of and results in increased activity of HSD11B2 protein (PMID 31927052)
- 4-phenylbutyric acid inhibits the reaction [tributyltin results in increased expression of HSPA5 protein] (PMID 23743301)
- 6-hydroxy-2,5,7,8-tetramethylchroman-2-carboxylic acid inhibits the reaction [tributyltin results in increased expression of HSPA5 protein] (PMID 23743301)
- Dantrolene inhibits the reaction [tributyltin results in increased expression of HSPA5 protein] (PMID 23743301)
- 4-(4-fluorophenyl)-2-(4-hydroxyphenyl)-5-(4-pyridyl)imidazole inhibits the reaction [tributyltin results in increased expression of and results in increased secretion of IFNG protein] (PMID 29532501)
- tributyltin results in increased expression of and results in increased secretion of IFNG protein (PMID 29532501)
- [tributyltin co-treated with LHB protein] results in decreased secretion of IL15 protein (PMID 38630605)
- [tributyltin co-treated with LHB protein] results in decreased secretion of IL16 protein (PMID 38630605)
- [tributyltin co-treated with LHB protein] results in increased secretion of IL18 protein (PMID 38630605)
- 2-(2-amino-3-methoxyphenyl)-4H-1-benzopyran-4-one inhibits the reaction [tributyltin results in increased expression of and results in increased secretion of IL1B protein] (PMID 29951691)
- 4-(4-fluorophenyl)-2-(4-hydroxyphenyl)-5-(4-pyridyl)imidazole affects the reaction [tributyltin affects the secretion of IL1B protein] (PMID 25382723)
- 4-(4-fluorophenyl)-2-(4-hydroxyphenyl)-5-(4-pyridyl)imidazole inhibits the reaction [tributyltin results in increased expression of and results in increased secretion of IL1B protein] (PMID 29951691)
- 4-(4-fluorophenyl)-2-(4-hydroxyphenyl)-5-(4-pyridyl)imidazole inhibits the reaction [tributyltin results in increased expression of IL1B mRNA] (PMID 29951691)
- 5-(3-(4-(4-benzylpiperazin-1-yl)-N-(4-phenylthiazol-2-yl))propanamide inhibits the reaction [tributyltin results in increased secretion of IL1B protein] (PMID 39914831)
- CU-CPT22 inhibits the reaction [tributyltin results in increased expression of IL1B protein] (PMID 35405286)
- tributyltin results in increased expression of and results in increased secretion of IL1B protein (PMID 29951691)
- U 0126 affects the reaction [tributyltin affects the secretion of IL1B protein] (PMID 25382723)
- 2-(2-amino-3-methoxyphenyl)-4H-1-benzopyran-4-one inhibits the reaction [tributyltin results in increased expression of IL6 mRNA] (PMID 29951691)
- 2-(2-amino-3-methoxyphenyl)-4H-1-benzopyran-4-one inhibits the reaction [tributyltin results in increased expression of IL6 protein] (PMID 29951691)
- 4-(4-fluorophenyl)-2-(4-hydroxyphenyl)-5-(4-pyridyl)imidazole inhibits the reaction [tributyltin results in increased expression of IL6 protein] (PMID 29951691)
- 5-(3-(4-(4-benzylpiperazin-1-yl)-N-(4-phenylthiazol-2-yl))propanamide inhibits the reaction [tributyltin results in increased expression of IL6 protein] (PMID 39914831)
- CU-CPT22 inhibits the reaction [tributyltin results in increased expression of IL6 protein] (PMID 35405286)
- tributyltin results in increased expression of and results in increased secretion of IL6 protein (PMID 29951691)
- [tributyltin co-treated with LHB protein] results in increased secretion of IL9 protein (PMID 38630605)
- Acetylcysteine inhibits the reaction [tributyltin promotes the reaction [Glucose results in increased secretion of INS protein]] (PMID 28180948)
- Fulvestrant inhibits the reaction [tributyltin promotes the reaction [Glucose results in increased secretion of INS protein]] (PMID 28180948)
- Ro 32-0432 inhibits the reaction [tributyltin promotes the reaction [Glucose results in increased secretion of INS protein]] (PMID 28180948)
- tributyltin inhibits the reaction [[Ascorbic Acid co-treated with beta-glycerophosphoric acid co-treated with Dexamethasone co-treated with INS protein] results in increased expression of SP7 mRNA] (PMID 25932594)
- tributyltin promotes the reaction [[Ascorbic Acid co-treated with beta-glycerophosphoric acid co-treated with Dexamethasone co-treated with INS protein] results in increased expression of NR1H3 mRNA] (PMID 25932594)
- tributyltin promotes the reaction [[Ascorbic Acid co-treated with beta-glycerophosphoric acid co-treated with Dexamethasone co-treated with INS protein] results in increased expression of SREBF1 mRNA] (PMID 25932594)
- tributyltin promotes the reaction [[Dexamethasone co-treated with 1-Methyl-3-isobutylxanthine co-treated with INS protein] results in decreased secretion of TNFRSF11B protein] (PMID 31016361)
- tributyltin promotes the reaction [Glucose results in increased secretion of INS protein] (PMID 28180948)
- 2-(2-amino-3-methoxyphenyl)-4H-1-benzopyran-4-one inhibits the reaction [tributyltin affects the localization of ITGB2 protein] (PMID 20883105)
- [tributyltin co-treated with LHB protein] results in decreased secretion of PDGFAA protein (PMID 38630605)
- [tributyltin co-treated with LHB protein] results in increased expression of PLIN1 mRNA (PMID 38630605)
- [tributyltin co-treated with LHB protein] results in increased expression of PNPLA2 mRNA (PMID 38630605)
- [tributyltin co-treated with LHB protein] results in increased expression of SREBF1 mRNA (PMID 38630605)
- T 0070907 inhibits the reaction [tributyltin results in increased expression of LPL mRNA] (PMID 29787037)
- tributyltin results in increased expression of and results in increased phosphorylation of MAP3K5 protein (PMID 24038145)
- 1,2-bis(2-aminophenoxy)ethane N,N,N',N'-tetraacetic acid acetoxymethyl ester inhibits the reaction [tributyltin results in increased phosphorylation of MAPK1 protein] (PMID 11042092)
- 2-(2-amino-3-methoxyphenyl)-4H-1-benzopyran-4-one inhibits the reaction [tributyltin results in increased activity of MAPK1 protein] (PMID 18989867)
- 2-(2-amino-3-methoxyphenyl)-4H-1-benzopyran-4-one inhibits the reaction [tributyltin results in increased phosphorylation of MAPK1 protein] (PMID 23523586)
- Estradiol promotes the reaction [tributyltin results in increased expression of and results in increased phosphorylation of MAPK1 protein] (PMID 23523586)
- tributyltin affects the phosphorylation of and affects the activity of MAPK1 protein (PMID 34329126)
- tributyltin results in increased expression of and results in increased phosphorylation of MAPK1 protein (PMID 23523586)
- [U 0126 co-treated with 2-(2-amino-3-methoxyphenyl)-4H-1-benzopyran-4-one] inhibits the reaction [tributyltin results in increased activity of MAPK1 protein] (PMID 18989867)
- U 0126 inhibits the reaction [tributyltin results in increased activity of MAPK1 protein] (PMID 18989867)
